Working model
Dopamine Suppresses Osteoclast Differentiation via cAMP/PKA/CREB Pathway. Lufei Wang, et al. Cell Signal. ;78:109847-109847. PMC8691485, F6

Our present study demonstrated DA regulates CREB activity via D2R/cAMP/PKA/CREB signaling pathway during osteoclastogenesis, which serves as a molecular mechanism by which DA modulates OC differentiation. DA, dopamine; D2R, D2-like receptors; OC, osteoclasts; cAMP, cyclic adenosine monophosphate; PKA, protein kinase A; CREB, cAMP-response element binding protein; PLCβ, phospholipase C-β; CaMK, Ca2+/calmodulin-dependent protein kinase; DARPP32, dopamine and cAMP regulated phosphoprotein 32kDa; PP1, protein phosphatase-1; Epac, exchange protein activated by cAMP; MEK, mitogen-activated protein kinase kinase; ERK, extracellular signal-related kinase; Nfatc1, nuclear factor of activated T-cells, cytoplasmic 1; API, activator protein 1; MITF, melanocyte inducing transcription factor.
